EC 1.3.1.28: 2,3-dihydro-2,3-dihydroxybenzoate dehydrogenase

Reaction catalysed:
- (2S,3S)-2,3-dihydroxy-2,3-dihydrobenzoate + NAD(+) = 2,3-dihydroxybenzoate + NADH + H(+)
Other names: 2,3-DHB dehydrogenase
Comments:
- Formerly EC 1.1.1.109.
Class: Oxidoreductases (EC 1.-.-.-) > Acting on the CH-CH group of donors (EC 1.3.-.-) > With NAD(+) or NADP(+) as acceptor (EC 1.3.1.-)
Rhea reactions: (2S,3S)-2,3-dihydroxy-2,3-dihydrobenzoate + NAD(+) = 2,3-dihydroxybenzoate + NADH + H(+) (RHEA:23824)
Pathways recorded on its proteins:
- Siderophore biosynthesis; bacillibactin biosynthesis (1)
- Siderophore biosynthesis; enterobactin biosynthesis (1)
- Siderophore biosynthesis; vibriobactin biosynthesis (1)

Swiss-Prot proteins (3 in 3 organisms):
- Bacillus subtilis (strain 168): dhbA (P39071)
- Escherichia coli (strain K12): entA (P15047)
- Vibrio cholerae serotype O1 (strain ATCC 39315 / El Tor Inaba N16961): vibA (Q56632)
